tetrahydrofolate biosynthesis in an organism that the file does not name
Subsystem of OptFlux repository model iJK849, a genome-scale metabolic model of an organism that the file does not name. It holds 8 reactions.

- dhntp + H2O → dhnp + Diphosphate + 2 H+ in the cytosol. DHNP, no gene assigned. Closed in the default model.
- dhnp + H2O → dhn + Phosphate in the cytosol. DHN, no gene assigned. Closed in the default model.
- chor + gln → glu + adchor in the cytosol. PABAB, no gene assigned.
- adchor → pyr + abee in the cytosol. PABC, no gene assigned.
- hmdh + abee → dht + H2O in the cytosol. DHPS1, no gene assigned.
- dht + ATP C10H12N5O13P3 + glu → ADP C10H12N5O10P2 + Phosphate + dhdf in the cytosol. Folylpolyglutamate synthetase, no gene assigned.
- dhnpp + abee → Diphosphate + dht in the cytosol. Dihydropteroate synthase, no gene assigned.
- fthf + ATP C10H12N5O13P3 + glu → ADP C10H12N5O10P2 + Phosphate + fthfglu in the cytosol. FTHFGL, no gene assigned.